MNXR180635: glycosyl transferase, group 1  [SP:A8JEG5_CHLRE]

Reaction: GDP + G00005 = GDP-alpha-D-mannose + G00004
Not balanced or not checked.

The same reaction in each source database:
- ModelSEED rxn34318 (glycosyl transferase, group 1  [SP:A8JEG5_CHLRE]; R_R06238_c; glycosyl transferase, group 1 [SP:A8JEG5_CHLRE]): GDP-mannose + G00004 = GDP + G00005
